Reaction: S-adenosyl-L-homocysteine (MNXM1102167) + H(+) (MNXM1) + 7-methoxyisoflavone (MNXM738197) = S-adenosyl-L-methionine (MNXM1363767) + 7-hydroxyisoflavone (MNXM734636)
Mass and charge balanced.
Compounds:
- S-adenosyl-L-homocysteine (MNXM1102167; chebi:57856), C14H20N6O5S, charge 0, SMILES NC1=NC=NC2=C1N=CN2[C@@H]1O[C@H](CSCC[C@H]([NH3+])C(=O)[O-])[C@@H](O)[C@H]1O
- H(+) (MNXM1; mnx:PROTON), H, charge 1, SMILES [H+]
- 7-methoxyisoflavone (MNXM738197; chebi:12257), C16H12O3, charge 0, SMILES COC1=CC=C2C(=O)C(C3=CC=CC=C3)=COC2=C1
- S-adenosyl-L-methionine (MNXM1363767; chebi:59789), C15H23N6O5S, charge 1, SMILES C[S+](CC[C@H]([NH3+])C(=O)[O-])C[C@H]1O[C@@H](N2C=NC3=C2N=CN=C3N)[C@H](O)[C@@H]1O
- 7-hydroxyisoflavone (MNXM734636; chebi:12256), C15H10O3, charge 0, SMILES O=C1C(C2=CC=CC=C2)=COC2=CC(O)=CC=C12

The same reaction in each source database:
- KEGG: S-Adenosyl-L-methionine + 7-Hydroxyisoflavone <=> S-Adenosyl-L-homocysteine + 7-Methoxyisoflavone
- ModelSEED: S-Adenosyl-L-methionine + 7-Hydroxyisoflavone = S-Adenosyl-homocysteine + 7-Methoxyisoflavone

Names: S-adenosyl-L-methionine:hydroxyisoflavone 7-O-methyltransferase; R07375; isoflavone 7-O-methyltransferase
EC numbers: 2.1.1.150 (isoflavone 7-O-methyltransferase)
Source identifiers: KEGG R07375, ModelSEED rxn05102
MetaNetX MNXR149896
